EC 6.3.4.16: carbamoyl-phosphate synthase (ammonia)

Other names: carbamoylphosphate synthase (ammonia); carbamoylphosphate synthetase (ammonia); carbamoyl-phosphate synthetase (ammonia); carbamoyl-phosphate synthetase I; carbon-dioxide--ammonia ligase; CPS I
Class: Ligases (EC 6.-.-.-) > Forming carbon-nitrogen bonds (EC 6.3.-.-) > Other carbon--nitrogen ligases (EC 6.3.4.-)
Reaction catalysed:
- hydrogencarbonate + NH4(+) + 2 ATP = carbamoyl phosphate + 2 ADP + phosphate + 2 H(+)
Rhea reactions: hydrogencarbonate + NH4(+) + 2 ATP = carbamoyl phosphate + 2 ADP + phosphate + 2 H(+) (RHEA:18029)
Comments:
- The enzyme catalyzes the first committed step in the urea cycle.
- The reaction proceeds via three separate chemical reactions: phosphorylation of hydrogencarbonate to carboxyphosphate; a nucleophilic attack of ammonia on carboxyphosphate yielding carbamate; and the phosphorylation of carbamate forming carbamoyl phosphate.
- Two moles of ATP are utilized for the synthesis of one molecule of carbamoyl phosphate, making the reaction essentially irreversible.
- The enzyme requires the allosteric activator N-acetyl-L-glutamate. cf. EC 6.3.5.5.
- Formerly EC 2.7.2.5.
Cofactors recorded on its proteins: Mg(2+) (266), Mn(2+) (266), Zn(2+) (7)
Pathways recorded on its proteins:
- Pyrimidine metabolism; UMP biosynthesis via de novo pathway; (S)-dihydroorotate from bicarbonate (272)
- Amino-acid biosynthesis; L-arginine biosynthesis; carbamoyl phosphate from bicarbonate (254)

Swiss-Prot proteins (270 in 257 organisms):
- Acidobacterium capsulatum (strain ATCC 51196 / DSM 11244 / BCRC 80197 / JCM 7670 / NBRC 15755 / NCIMB 13165 / 161): carB (C1F1S6)
- Agathobacter rectalis (strain ATCC 33656 / DSM 3377 / JCM 17463 / KCTC 5835 / VPI 0990) (Eubacterium rectale): carB (C4ZEK2)
- Agrobacterium fabrum (strain C58 / ATCC 33970) (Agrobacterium tumefaciens (strain C58)): carB (Q8UDE9)
- Aquarana catesbeiana (American bullfrog) (Rana catesbeiana): Q91293
- Aquifex aeolicus (strain VF5): carB1 (O67869), carB2 (O67233)
- Arabidopsis thaliana (Mouse-ear cress): CARB (Q42601)
- Archaeoglobus fulgidus (strain ATCC 49558 / DSM 4304 / JCM 9628 / NBRC 100126 / VC-16): carB (O28994)
- Arthrobacter sp. (strain FB24): carB (A0JX72)
- Aspergillus nidulans (strain FGSC A4 / ATCC 38163 / CBS 112.46 / NRRL 194 / M139) (Emericella nidulans): pyrABCN (O93937)
- Bacillus anthracis: carB (Q81WF2)
- Bacillus anthracis (strain A0248): carB (C3P656)
- Bacillus anthracis (strain CDC 684 / NRRL 3495): carB (C3L740)
- Bacillus caldolyticus: carB (P46537)
- Bacillus cereus (strain 03BB102): carB (C1EPQ0)
- Bacillus cereus (strain AH187): carB (B7HLM0)
- Bacillus cereus (strain AH820): carB (B7JJX3)
- Bacillus cereus (strain ATCC 10987 / NRS 248): carB (Q732I3)
- Bacillus cereus (strain ATCC 14579 / DSM 31 / CCUG 7414 / JCM 2152 / NBRC 15305 / NCIMB 9373 / NCTC 2599 / NRRL B-3711): carB (Q819S3)
- Bacillus cereus (strain B4264): carB (B7H6M2)
- Bacillus cereus (strain G9842): carB (B7IUP6)
- Bacillus cereus (strain Q1): carB (B9IVW3)
- Bacillus cereus (strain ZK / E33L): carB (Q636E0)
- Bacillus cytotoxicus (strain DSM 22905 / CIP 110041 / 391-98 / NVH 391-98): carB (A7GRL1)
- Bacillus mycoides (strain KBAB4) (Bacillus weihenstephanensis): carB (A9VTC6)
- Bacillus subtilis (strain 168): pyrAB (P25994), carB (P18185)
- Bacillus thuringiensis (strain Al Hakam): carB (A0RHQ8)
- Bacillus thuringiensis subsp. konkukian (strain 97-27): carB (Q6HES8)
- Beutenbergia cavernae (strain ATCC BAA-8 / DSM 12333 / CCUG 43141 / JCM 11478 / NBRC 16432 / NCIMB 13614 / HKI 0122): carB (C5C687)
- Bifidobacterium adolescentis (strain ATCC 15703 / DSM 20083 / NCTC 11814 / E194a): carB (A1A0T4)
- Bifidobacterium animalis subsp. lactis (strain AD011): carB (B8DTW3)
- Bifidobacterium longum (strain DJO10A): carB (B3DQ32)
- Bifidobacterium longum (strain NCC 2705): carB (Q8G815)
- Bifidobacterium longum subsp. infantis (strain ATCC 15697 / DSM 20088 / JCM 1222 / NCTC 11817 / S12): carB (B7GPW2)
- Brucella melitensis biotype 1 (strain ATCC 23456 / CCUG 17765 / NCTC 10094 / 16M): carB (Q8YIC2)
- Brucella suis biovar 1 (strain 1330): carB (Q8FZJ3)
- Buchnera aphidicola subsp. Acyrthosiphon pisum (strain APS) (Acyrthosiphon pisum symbiotic bacterium): carB (P57244)
- Buchnera aphidicola subsp. Baizongia pistaciae (strain Bp): carB (P59448)
- Buchnera aphidicola subsp. Schizaphis graminum (strain Sg): carB (Q8K9Z7)
- Caenorhabditis elegans: pyr-1 (Q18990)
- Caldanaerobacter subterraneus subsp. tengcongensis (strain DSM 15242 / JCM 11007 / NBRC 100824 / MB4) (Thermoanaerobacter tengcongensis): carB (Q8RBK0)
- Campylobacter jejuni subsp. jejuni serotype O:2 (strain ATCC 700819 / NCTC 11168): carB (Q9PIL7)
- Caulobacter vibrioides (strain ATCC 19089 / CIP 103742 / CB 15) (Caulobacter crescentus): carB (Q9A4D6)
- Clavibacter michiganensis subsp. michiganensis (strain NCPPB 382): carB (A5CRX5)
- Clavibacter sepedonicus (Clavibacter michiganensis subsp. sepedonicus): carB (B0REV9)
- Clostridium acetobutylicum (strain ATCC 824 / DSM 792 / JCM 1419 / IAM 19013 / LMG 5710 / NBRC 13948 / NRRL B-527 / VKM B-1787 / 2291 / W): carB (Q97FT3)
- Clostridium beijerinckii (strain ATCC 51743 / NCIMB 8052) (Clostridium acetobutylicum): carB (A6LPD9)
- Clostridium botulinum (strain Alaska E43 / Type E3): carB (B2UX86)
- Clostridium botulinum (strain Eklund 17B / Type B): carB (B2THH3)
- Clostridium botulinum (strain Kyoto / Type A2): carB (C1FNY3)
- Clostridium botulinum (strain Langeland / NCTC 10281 / Type F): carB (A7GE89)
- Clostridium botulinum (strain Loch Maree / Type A3): carB (B1KT07)
- Clostridium perfringens (strain 13 / Type A): carB (Q8XHB3)
- Clostridium perfringens (strain ATCC 13124 / DSM 756 / JCM 1290 / NCIMB 6125 / NCTC 8237 / Type A): carB (Q0TM79)
- Clostridium perfringens (strain SM101 / Type A): carB (Q0SPY4)
- Corynebacterium efficiens (strain DSM 44549 / YS-314 / AJ 12310 / JCM 11189 / NBRC 100395): carB (Q8FT42)
- Corynebacterium glutamicum (strain ATCC 13032 / DSM 20300 / JCM 1318 / BCRC 11384 / CCUG 27702 / LMG 3730 / NBRC 12168 / NCIMB 10025 / NRRL B-2784 / 534): carB (P58939)
- Cutaneotrichosporon cutaneum (Yeast) (Trichosporon cutaneum): argA (P46056)
- Cutibacterium acnes (strain DSM 16379 / KPA171202) (Propionibacterium acnes): carB (Q6A914)
- Deinococcus deserti (strain DSM 17065 / CIP 109153 / LMG 22923 / VCD115): carB (C1CXR4)
- Deinococcus geothermalis (strain DSM 11300 / CIP 105573 / AG-3a): carB (Q1IWM0)
- Deinococcus radiodurans (strain ATCC 13939 / DSM 20539 / JCM 16871 / CCUG 27074 / LMG 4051 / NBRC 15346 / NCIMB 9279 / VKM B-1422 / R1): carB (Q9RWK0)
- Desulforudis audaxviator (strain MP104C): carB (B1I4M8)
- Dictyostelium discoideum (Social amoeba): pyr1-3 (P20054)
- Drosophila melanogaster (Fruit fly): r (P05990)
- Enterococcus faecalis (strain ATCC 700802 / V583): carB (Q834E2)
- Eremothecium gossypii (strain ATCC 10895 / CBS 109.51 / FGSC 9923 / NRRL Y-1056) (Yeast) (Ashbya gossypii): CPA2 (Q75D66)
- Escherichia coli (strain K12): carB (P00968)
- Escherichia coli O157:H7: carB (P63737)
- Escherichia coli O6:H1 (strain CFT073 / ATCC 700928 / UPEC): carB (Q8FLB0)
- Exiguobacterium artemiae (strain DSM 17290 / CCUG 55495 / CIP 109462 / JCM 13490 / 255-15) (Exiguobacterium sibiricum): carB (B1YIR9)
- Exiguobacterium sp. (strain ATCC BAA-1283 / AT1b): carB (C4L5W3)
- Fusobacterium nucleatum subsp. nucleatum (strain ATCC 25586 / DSM 15643 / BCRC 10681 / CIP 101130 / JCM 8532 / KCTC 2640 / LMG 13131 / VPI 4355): carB (Q8RG86)
- Gemmatimonas aurantiaca (strain DSM 14586 / JCM 11422 / NBRC 100505 / T-27): carB (C1A4I5)
- Geobacillus stearothermophilus (Bacillus stearothermophilus): pyrAB (O50302), carB (Q9ZB63)
- Haemophilus ducreyi (strain 35000HP / ATCC 700724): carB (Q7VP67)
- Halalkalibacterium halodurans (strain ATCC BAA-125 / DSM 18197 / FERM 7344 / JCM 9153 / C-125) (Bacillus halodurans): pyrAB (Q9K9V9), carB (Q9K8V7)
- Halobacterium salinarum (strain ATCC 700922 / JCM 11081 / NRC-1) (Halobacterium halobium): carB (Q9HP43)
- Halomonas eurihalina: carB (Q8RSS3)
- Halothermothrix orenii (strain H 168 / OCM 544 / DSM 9562): carB (B8D1H3)
- Helicobacter pylori (strain ATCC 700392 / 26695) (Campylobacter pylori): carB (O25577)
- Helicobacter pylori (strain J99 / ATCC 700824) (Campylobacter pylori J99): carB (Q9ZKT2)
- Homo sapiens (Human): CPS1 (P31327), CAD (P27708)
- Hyperthermus butylicus (strain DSM 5456 / JCM 9403 / PLM1-5): carB (A2BJL3)
- Kineococcus radiotolerans (strain ATCC BAA-149 / DSM 14245 / SRS30216): carB (A6WCC6)
- Kocuria rhizophila (strain ATCC 9341 / DSM 348 / NBRC 103217 / DC2201): carB (B2GI87)
- Koribacter versatilis (strain Ellin345): carB (Q1IPK2)
- Lachnoclostridium phytofermentans (strain ATCC 700394 / DSM 18823 / ISDg) (Clostridium phytofermentans): carB (A9KI94)
- Lacticaseibacillus casei (strain BL23) (Lactobacillus casei): carB (B3WEF5)
- Lacticaseibacillus paracasei (strain ATCC 334 / BCRC 17002 / CCUG 31169 / CIP 107868 / KCTC 3260 / NRRL B-441) (Lactobacillus paracasei): carB (Q038Z2)
- Lactiplantibacillus plantarum (strain ATCC BAA-793 / NCIMB 8826 / WCFS1) (Lactobacillus plantarum): pyrAB (P77886), carB1 (Q9RLS9)
- Lactobacillus acidophilus (strain ATCC 700396 / NCK56 / N2 / NCFM): carB (Q5FJC0)
- Lactobacillus delbrueckii subsp. bulgaricus (strain ATCC BAA-365 / Lb-18): carB (Q047M8)
- Lactobacillus helveticus (strain DPC 4571): carB (A8YVZ3)
- Lactobacillus johnsonii (strain CNCM I-12250 / La1 / NCC 533): carB (Q74J34)
- Lactococcus lactis subsp. cremoris (strain MG1363): carB (O32771)
- Lactococcus lactis subsp. cremoris (strain SK11): carB (Q02YG5)
- Lactococcus lactis subsp. lactis (strain IL1403) (Streptococcus lactis): carB (Q9CFV2)
- Latilactobacillus sakei subsp. sakei (strain 23K) (Lactobacillus sakei subsp. sakei): carB (Q38X24)
- Leptospira interrogans serogroup Icterohaemorrhagiae serovar Lai (strain 56601): carB (Q8F832)
- Leptospira interrogans serogroup Icterohaemorrhagiae serovar copenhageni (strain Fiocruz L1-130): carB (Q72NF1)
- Leuconostoc citreum (strain KM20): carB (B1MZ74)
- Leuconostoc mesenteroides subsp. mesenteroides (strain ATCC 8293 / DSM 20343 / BCRC 11652 / CCM 1803 / JCM 6124 / NCDO 523 / NBRC 100496 / NCIMB 8023 / NCTC 12954 / NRRL B-1118 / 37Y): carB (Q03WW7)
- Ligilactobacillus salivarius (strain UCC118) (Lactobacillus salivarius): carB (Q1WVA9)
- Limosilactobacillus fermentum (strain NBRC 3956 / LMG 18251) (Lactobacillus fermentum): carB (B2GD06)
- Limosilactobacillus reuteri (strain DSM 20016) (Lactobacillus reuteri): carB (A5VHN6)
- Limosilactobacillus reuteri subsp. reuteri (strain JCM 1112) (Lactobacillus reuteri): carB (B2G564)
- Listeria innocua serovar 6a (strain ATCC BAA-680 / CLIP 11262): carB (Q92AH3)
- Listeria monocytogenes serotype 4a (strain HCC23): carB (B8DDR7)
- Listeria monocytogenes serotype 4b (strain CLIP80459): carB (C1KWD4)
- Listeria monocytogenes serotype 4b (strain F2365): carB (Q71YI1)
- Listeria monocytogenes serovar 1/2a (strain ATCC BAA-679 / EGD-e): carB (Q8Y665)
- Listeria welshimeri serovar 6b (strain ATCC 35897 / DSM 20650 / CCUG 15529 / CIP 8149 / NCTC 11857 / SLCC 5334 / V8): carB (A0AJU0)
- Lysinibacillus sphaericus (strain C3-41): carB (B1HQC1)
- Macrococcoides caseolyticum (strain JCSC5402) (Macrococcus caseolyticus): carB (B9EB69)
- Mesocricetus auratus (Golden hamster): CAD (P08955)
- Mesorhizobium japonicum (strain LMG 29417 / CECT 9101 / MAFF 303099) (Mesorhizobium loti (strain MAFF 303099)): carB (Q98I87)
- Methanobrevibacter smithii (strain ATCC 35061 / DSM 861 / OCM 144 / PS): carB (A5UKG5), Msm_0361 (A5UK38)
- Methanocaldococcus jannaschii (strain ATCC 43067 / DSM 2661 / JAL-1 / JCM 10045 / NBRC 100440) (Methanococcus jannaschii): carB1 (Q58773), carB2 (Q58776)
- Methanocorpusculum labreanum (strain ATCC 43576 / DSM 4855 / Z): carB (A2SQ53)
- Methanoculleus marisnigri (strain ATCC 35101 / DSM 1498 / JR1): carB (A3CU73)
- Methanopyrus kandleri (strain AV19 / DSM 6324 / JCM 9639 / NBRC 100938): carB1 (Q8TWX0), carB2 (Q8TUT7)
- Methanoregula boonei (strain DSM 21154 / JCM 14090 / 6A8): carB (A7I6J1)
- Methanosarcina acetivorans (strain ATCC 35395 / DSM 2834 / JCM 12185 / C2A): carB (Q8TNY4)
- Methanosarcina barkeri: carB (P13258)
- Methanosarcina barkeri (strain Fusaro / DSM 804): carB (Q469Z7)
- Methanosarcina mazei (strain ATCC BAA-159 / DSM 3647 / Goe1 / Go1 / JCM 11833 / OCM 88) (Methanosarcina frisia): carB (P58944)
- Methanosphaerula palustris (strain ATCC BAA-1556 / DSM 19958 / E1-9c): carB (B8GEA3)
- Methanospirillum hungatei JF-1 (strain ATCC 27890 / DSM 864 / NBRC 100397 / JF-1): carB (Q2FLD9)
- Methanothermobacter thermautotrophicus (strain ATCC 29096 / DSM 1053 / JCM 10044 / NBRC 100330 / Delta H) (Methanobacterium thermoautotrophicum): carB (O27077)
- Methanothrix thermoacetophila (strain DSM 6194 / JCM 14653 / NBRC 101360 / PT) (Methanosaeta thermophila): carB (A0B8K9)
- Micrococcus luteus (strain ATCC 4698 / DSM 20030 / JCM 1464 / CCM 169 / CCUG 5858 / IAM 1056 / NBRC 3333 / NCIMB 9278 / NCTC 2665 / VKM Ac-2230) (Micrococcus lysodeikticus): carB (C5CCF1)
- Mus musculus (Mouse): Cps1 (Q8C196), Cad (B2RQC6)
- Mycobacterium bovis (strain ATCC BAA-935 / AF2122/97): carB (Q7U054)
- Mycobacterium leprae (strain TN): carB (Q9CCR2)
- Mycobacterium sp. (strain JLS): carB (A3PZ65)
- Mycobacterium sp. (strain KMS): carB (A1UFK4)
- Mycobacterium sp. (strain MCS): carB (Q1B9F9)
- Mycobacterium tuberculosis (strain ATCC 25618 / H37Rv): carB (P9WPK3)
- Mycobacterium tuberculosis (strain CDC 1551 / Oshkosh): carB (P9WPK2)
- Mycolicibacterium gilvum (strain PYR-GCK) (Mycobacterium gilvum (strain PYR-GCK)): carB (A4TBY6)
- Mycolicibacterium vanbaalenii (strain DSM 7251 / JCM 13017 / BCRC 16820 / KCTC 9966 / NRRL B-24157 / PYR-1) (Mycobacterium vanbaalenii): carB (A1T8H1)
- Myxococcus xanthus (strain DK1622): carB (Q1D6Y8)
- Natranaerobius thermophilus (strain ATCC BAA-1301 / DSM 18059 / JW/NM-WN-LF): carB (B2A170)
- Neisseria gonorrhoeae: carB (Q59599)
- Neisseria meningitidis serogroup A / serotype 4A (strain DSM 15465 / Z2491): carB (Q9JW02)
- Neisseria meningitidis serogroup B (strain ATCC BAA-335 / MC58): carB (Q9JXW8)
- Neurospora crassa (strain ATCC 24698 / 74-OR23-1A / CBS 708.71 / DSM 1257 / FGSC 987): arg-3 (Q7SH52), pyr-3 (Q7S8A6)
- Nostoc sp. (strain PCC 7120 / SAG 25.82 / UTEX 2576): carB (Q8YQL2)
- Oenococcus oeni (strain ATCC BAA-331 / PSU-1): carB (Q04H29)
- Oryza sativa subsp. japonica (Rice): CARB (B9EXM2)
- Paenarthrobacter aurescens (strain TC1): carB (A1R6Z3)
- Pasteurella multocida (strain Pm70): carB (Q9CKV0)
- Pediococcus pentosaceus (strain ATCC 25745 / CCUG 21536 / LMG 10740 / 183-1w): carB (Q03HB0)
- Pelotomaculum thermopropionicum (strain DSM 13744 / JCM 10971 / SI): carB (A5D508)
- Pseudarthrobacter chlorophenolicus (strain ATCC 700700 / DSM 12829 / CIP 107037 / JCM 12360 / KCTC 9906 / NCIMB 13794 / A6) (Arthrobacter chlorophenolicus): carB (B8H8U5)
- Pseudomonas aeruginosa (strain ATCC 15692 / DSM 22644 / CIP 104116 / JCM 14847 / LMG 12228 / 1C / PRS 101 / PAO1): carB (P38100)
- Pseudomonas putida (strain ATCC 47054 / DSM 6125 / CFBP 8728 / NCIMB 11950 / KT2440): carB (Q88DU6)
- Pseudomonas syringae pv. tomato (strain ATCC BAA-871 / DC3000): carB (Q87WP4)
- Pseudothermotoga lettingae (strain ATCC BAA-301 / DSM 14385 / NBRC 107922 / TMO) (Thermotoga lettingae): carB (A8F453)
- Pyrobaculum aerophilum (strain ATCC 51768 / DSM 7523 / JCM 9630 / CIP 104966 / NBRC 100827 / IM2): carB (Q8ZY48)
- Pyrococcus furiosus (strain ATCC 43587 / DSM 3638 / JCM 8422 / Vc1): carB (Q8U085)
- Ralstonia nicotianae (strain ATCC BAA-1114 / GMI1000) (Ralstonia solanacearum): carB (Q8XZ83)
- Rattus norvegicus (Rat): Cps1 (P07756)
- Renibacterium salmoninarum (strain ATCC 33209 / DSM 20767 / JCM 11484 / NBRC 15589 / NCIMB 2235): carB (A9WSA8)
- Rhizobium meliloti (strain 1021) (Ensifer meliloti) (Sinorhizobium meliloti): carB (Q92PZ4)
- Rhodopirellula baltica (strain DSM 10527 / NCIMB 13988 / SH1): carB (Q7UJ58)
- Rubrobacter xylanophilus (strain DSM 9941 / JCM 11954 / NBRC 16129 / PRD-1): carB (Q1AVY9)
- Saccharolobus islandicus (strain L.S.2.15 / Lassen #1) (Sulfolobus islandicus): carB (C3MQE3)
- Saccharolobus islandicus (strain M.14.25 / Kamchatka #1) (Sulfolobus islandicus): carB (C3MW21)
- Saccharolobus islandicus (strain M.16.27) (Sulfolobus islandicus): carB (C3N664)
- Saccharolobus islandicus (strain M.16.4 / Kamchatka #3) (Sulfolobus islandicus): carB (C4KHM7)
- Saccharolobus islandicus (strain Y.G.57.14 / Yellowstone #1) (Sulfolobus islandicus): carB (C3NEM0)
- Saccharolobus islandicus (strain Y.N.15.51 / Yellowstone #2) (Sulfolobus islandicus): carB (C3NH23)
- Saccharolobus solfataricus (strain ATCC 35092 / DSM 1617 / JCM 11322 / P2) (Sulfolobus solfataricus): carB (Q59969)
- Saccharomyces cerevisiae (strain ATCC 204508 / S288c) (Baker's yeast): CPA2 (P03965), URA2 (P07259)
- Salmonella typhi: carB (Q8Z9L7)
- Salmonella typhimurium (strain LT2 / SGSC1412 / ATCC 700720): carB (P14846)
- Schizosaccharomyces pombe (strain 972 / ATCC 24843) (Fission yeast): arg4 (O94313), ura1 (Q09794)
- Shigella flexneri: carB (P63738)
- Squalus acanthias (Spiny dogfish): CAD (Q91437)
- Staphylococcus aureus (strain COL): carB (Q5HGM9)
- Staphylococcus aureus (strain JH1): carB (A6U122)
- Staphylococcus aureus (strain JH9): carB (A5IS88)
- Staphylococcus aureus (strain MRSA252): carB (Q6GHN2)
- Staphylococcus aureus (strain MSSA476): carB (Q6GA10)
- Staphylococcus aureus (strain MW2): carB (P58940)
- Staphylococcus aureus (strain Mu3 / ATCC 700698): carB (A7X1F4)
- Staphylococcus aureus (strain Mu50 / ATCC 700699): carB (P63739)
- Staphylococcus aureus (strain N315): carB (P63740)
- Staphylococcus aureus (strain NCTC 8325 / PS 47): carB (Q2FZ72)
- Staphylococcus aureus (strain Newman): carB (A6QGA4)
- Staphylococcus aureus (strain USA300 / TCH1516): carB (A8Z3P0)
- Staphylococcus aureus (strain USA300): carB (Q2FHN5)
- Staphylococcus aureus (strain bovine RF122 / ET3-1): carB (Q2YXG5)
- Staphylococcus carnosus (strain TM300): carB (B9DPN2)
- Staphylococcus epidermidis (strain ATCC 12228 / FDA PCI 1200): carB (Q8CPJ4)
- Staphylococcus epidermidis (strain ATCC 35984 / DSM 28319 / BCRC 17069 / CCUG 31568 / BM 3577 / RP62A): carB (Q5HPY8)
- Staphylococcus haemolyticus (strain JCSC1435): carB (Q4L5Q5)
- Staphylococcus saprophyticus subsp. saprophyticus (strain ATCC 15305 / DSM 20229 / NCIMB 8711 / NCTC 7292 / S-41): carB (Q49WY4)
- Streptococcus agalactiae serotype III (strain NEM316): carB (Q8E5F5)
- Streptococcus agalactiae serotype Ia (strain ATCC 27591 / A909 / CDC SS700): carB (Q3K150)
- Streptococcus agalactiae serotype V (strain ATCC BAA-611 / 2603 V/R): carB (Q8DZQ7)
- Streptococcus equi subsp. equi (strain 4047): carB (C0M756)
- Streptococcus equi subsp. zooepidemicus (strain H70): carB (C0MEH1)
- Streptococcus gordonii (strain Challis / ATCC 35105 / BCRC 15272 / CH1 / DL1 / V288): carB (A8AX83)
- Streptococcus mutans serotype c (strain ATCC 700610 / UA159): carB (Q8DUP3)
- Streptococcus pneumoniae (strain 70585): carB (C1C7Q3)
- Streptococcus pneumoniae (strain ATCC 700669 / Spain 23F-1): carB (B8ZJT9)
- Streptococcus pneumoniae (strain ATCC BAA-255 / R6): carB (Q8CWR0)
- Streptococcus pneumoniae (strain CGSP14): carB (B2IQ67)
- Streptococcus pneumoniae (strain Hungary19A-6): carB (B1IC65)
- Streptococcus pneumoniae (strain JJA): carB (C1CEM9)
- Streptococcus pneumoniae (strain P1031): carB (C1CL09)
- Streptococcus pneumoniae (strain Taiwan19F-14): carB (C1CR31)
- Streptococcus pneumoniae serotype 19F (strain G54): carB (B5E512)
- Streptococcus pneumoniae serotype 2 (strain D39 / NCTC 7466): carB (Q04K48)
- Streptococcus pneumoniae serotype 4 (strain ATCC BAA-334 / TIGR4): carB (Q97QE4)
- Streptococcus pyogenes serotype M1: carB (Q9A0C6)
- Streptococcus pyogenes serotype M18 (strain MGAS8232): carB (P58941)
- Streptococcus pyogenes serotype M3 (strain ATCC BAA-595 / MGAS315): carB (P0DA14)
- Streptococcus pyogenes serotype M3 (strain SSI-1): carB (P0DA15)
- Streptococcus pyogenes serotype M49 (strain NZ131): carB (B5XKW2)
- Streptococcus pyogenes serotype M5 (strain Manfredo): carB (A2RF60)
- Streptococcus pyogenes serotype M6 (strain ATCC BAA-946 / MGAS10394): carB (Q5XCR6)
- Streptococcus sanguinis (strain SK36): carB (A3CNI5)
- Streptococcus thermophilus (strain ATCC BAA-250 / LMG 18311): carB (Q5M5F6)
- Streptococcus thermophilus (strain ATCC BAA-491 / LMD-9): carB (Q03LT8)
- Streptococcus thermophilus (strain CNRZ 1066): carB (Q5M0W9)
- Streptococcus uberis (strain ATCC BAA-854 / 0140J): carB (B9DRV7)
- Streptomyces avermitilis (strain ATCC 31267 / DSM 46492 / JCM 5070 / NBRC 14893 / NCIMB 12804 / NRRL 8165 / MA-4680): carB (Q827Q7)
- Streptomyces coelicolor (strain ATCC BAA-471 / A3(2) / M145): carB (Q9KXR6)
- Streptomyces griseus subsp. griseus (strain JCM 4626 / CBS 651.72 / NBRC 13350 / KCC S-0626 / ISP 5235): carB (B1W463)
- Sulfolobus acidocaldarius (strain ATCC 33909 / DSM 639 / JCM 8929 / NBRC 15157 / NCIMB 11770): carB (Q4J8E8)
- Sulfurisphaera tokodaii (strain DSM 16993 / JCM 10545 / NBRC 100140 / 7) (Sulfolobus tokodaii): carB (Q970U7)
- Symbiobacterium thermophilum (strain DSM 24528 / JCM 14929 / IAM 14863 / T): carB (Q67Q54)
- Synechocystis sp. (strain ATCC 27184 / PCC 6803 / Kazusa): carB (Q55756)
- Thermoanaerobacter pseudethanolicus (strain ATCC 33223 / 39E) (Clostridium thermohydrosulfuricum): carB (B0KBW4)
- Thermoanaerobacter sp. (strain X514): carB (B0K4D7)
- Thermomicrobium roseum (strain ATCC 27502 / DSM 5159 / P-2): carB (B9KXM5)
- Thermoplasma acidophilum (strain ATCC 25905 / DSM 1728 / JCM 9062 / NBRC 15155 / AMRC-C165): carB (Q9HK17)
- Thermoplasma volcanium (strain ATCC 51530 / DSM 4299 / JCM 9571 / NBRC 15438 / GSS1): carB (Q97AJ3)
- Thermotoga maritima (strain ATCC 43589 / DSM 3109 / JCM 10099 / NBRC 100826 / MSB8): carB (Q9WZ27)
- Thermotoga neapolitana (strain ATCC 49049 / DSM 4359 / NBRC 107923 / NS-E): carB (B9KB91)
- Thermotoga petrophila (strain ATCC BAA-488 / DSM 13995 / JCM 10881 / RKU-1): carB (A5IJL8)
- Thermotoga sp. (strain RQ2): carB (B1L8T8)
- Thermus thermophilus (strain ATCC 27634 / DSM 579 / HB8): carB (Q5SKN1)
- Thermus thermophilus (strain ATCC BAA-163 / DSM 7039 / HB27): carB (P96495)
- Vibrio cholerae serotype O1 (strain ATCC 39315 / El Tor Inaba N16961): carB (Q9KPH9)
- Vibrio parahaemolyticus serotype O3:K6 (strain RIMD 2210633): carB (Q87SF3)
- Vibrio vulnificus (strain CMCP6): carB (Q8DEM2)
- Vibrio vulnificus (strain YJ016): carB (Q7MNU0)
- Xanthomonas campestris pv. campestris (strain ATCC 33913 / DSM 3586 / NCPPB 528 / LMG 568 / P 25): carB (P58943)
- Xanthomonas citri pv. citri (strain 306): carB (P58942)
- Xylella fastidiosa (strain 9a5c): carB (Q9PEC1)
- Xylella fastidiosa (strain Temecula1 / ATCC 700964): carB (Q87EB8)
- Yersinia pestis: carB (Q8ZIL4)
- Zymomonas mobilis subsp. mobilis (strain ATCC 31821 / ZM4 / CP4): carB (O50236)
